ACADVL (Very long-chain acyl-CoA dehydrogenase, mitochondrial, P49748, 2), Homo sapiens
============================================================

Lipid metabolism enzyme curated in SwissLipids (SLP:000001330). Curated reactions: 6.

- oxidized [electron-transfer flavoprotein] + eicosanoyl-CoA + H+ => reduced [electron-transfer flavoprotein] + (2E)-eicosenoyl-CoA [RHEA:47237]
- H+ + oxidized [electron-transfer flavoprotein] + octadecanoyl-CoA => reduced [electron-transfer flavoprotein] + (2E)-octadecenoyl-CoA [RHEA:47241]
- oxidized [electron-transfer flavoprotein] + H+ + hexadecanoyl-CoA => reduced [electron-transfer flavoprotein] + (2E)-hexadecenoyl-CoA [RHEA:43449]
- oxidized [electron-transfer flavoprotein] + (9Z)-octadecenoyl-CoA + H+ => (2E,9Z)-octadecadienoyl-CoA + reduced [electron-transfer flavoprotein] [RHEA:47301]
- oxidized [electron-transfer flavoprotein] + (9Z)-hexadecenoyl-CoA + H+ => reduced [electron-transfer flavoprotein] + (2E,9Z)-hexadecadienoyl-CoA [RHEA:47305]
- tetradecanoyl-CoA + oxidized [electron-transfer flavoprotein] + H+ => (2E)-tetradecenoyl-CoA + reduced [electron-transfer flavoprotein] [RHEA:47317]